Pentose phosphate pathway in Lacticaseibacillus casei
Subsystem of Koduru2022 - Lactobacillus casei subsp. casei ATCC 393 (BioModels MODEL2210190001), a genome-scale metabolic model of Lacticaseibacillus casei. It holds 11 reactions and 11 genes.

1. 2-dehydro-3-deoxygluconokinase (DDGLK), EC 2.7.1.45
   2-Dehydro-3-deoxy-D-gluconate + ATP → 2-Dehydro-3-deoxy-D-gluconate 6-phosphate + ADP + H+  (cytoplasm)
   Genes: COBRAProtein182 [LBCZ_RS13125]

2. gluconokinase (GNK), EC 2.7.1.12
   ATP + D-Gluconate → 6-Phospho-D-gluconate + ADP + H+  (cytoplasm)
   Genes: COBRAProtein327 [LBCZ_RS00905]

3. phosphogluconate dehydrogenase (GNDx)
   6-Phospho-D-gluconate + NAD+ → CO2 + NADH + D-Ribulose 5-phosphate  (cytoplasm)
   Genes: COBRAProtein326 [LBCZ_RS07995]

4. ribose-5-phosphate isomerase (RPI), EC 5.3.1.6
   alpha-D-Ribose 5-phosphate ⇌ D-Ribulose 5-phosphate  (cytoplasm)
   Genes: COBRAProtein520 [LBCZ_RS12900]

5. ribokinase (RBK), EC 2.7.1.15
   ATP + D-Ribose → ADP + H+ + alpha-D-Ribose 5-phosphate  (cytoplasm)
   Genes: COBRAProtein511 [LBCZ_RS09635]

6. phosphoribosylpyrophosphate synthetase (PRPPS), EC 2.7.6.1
   ATP + alpha-D-Ribose 5-phosphate ⇌ AMP + H+ + 5-Phospho-alpha-D-ribose 1-diphosphate  (cytoplasm)
   Genes: COBRAProtein488 [LBCZ_RS12200] or COBRAProtein489 [LBCZ_RS13945]

7. transaldolase (TAL), EC 2.2.1.2
   Glyceraldehyde 3-phosphate + Sedoheptulose 7-phosphate ⇌ D-Erythrose 4-phosphate + D-Fructose 6-phosphate  (cytoplasm)
   Genes: COBRAProtein532 [LBCZ_RS08085]

8. Sedoheptulose 1 7 bisphosphate D glyceraldehyde 3 phosphate lyase (FBA3), EC 4.1.2.13
   Sedoheptulose 1,7-bisphosphate ⇌ Dihydroxyacetone phosphate + D-Erythrose 4-phosphate  (cytoplasm)
   Genes: COBRAProtein215 [LBCZ_RS01520]

9. Deoxyribokinase (DRBK), EC 2.7.1.15
   ATP + Deoxyribose → 2-Deoxy-D-ribose 5-phosphate + ADP + H+  (cytoplasm)
   Genes: COBRAProtein182 [LBCZ_RS13125]

10. ATP Sedoheptulose 7 phosphate 1 phosphotransferase (S7PPT), EC 2.7.1.11
   Diphosphate + Sedoheptulose 7-phosphate ⇌ H+ + Phosphate + Sedoheptulose 1,7-bisphosphate  (cytoplasm)
   Genes: COBRAProtein439 [LBCZ_RS06350]

11. L ribulose 5 phosphate 3 epimerase (X5PL3E), EC 5.1.3.22
   L-Xylulose 5-phosphate ⇌ L-Ribulose 5-phosphate  (cytoplasm)
   Genes: COBRAProtein652 [LBCZ_RS02335]

Genes: COBRAProtein182, COBRAProtein327, COBRAProtein488, COBRAProtein489, COBRAProtein511, COBRAProtein520, COBRAProtein532, COBRAProtein215, COBRAProtein326, COBRAProtein439, COBRAProtein652